ANO4 (Homo sapiens): relations recorded in Comparative Toxicogenomics Database
Gene-to-gene relations here were derived automatically, often by joining two papers through a shared chemical. They need not mean that one gene acts on the other.

ANO4 has its expression controlled by NOG [PMID 27188386].
ANO4 has its state changed by CXCL8 [PMID 25435355, 28238931]; HSPA1A [PMID 25435355, 31730894].
ANO4 is affected by (-)-epigallocatechin 3-gallate [PMID 22079256]; 17beta-estradiol [PMID 31614463]; CGP 52608 [PMID 28238834]; O-methyleugenol [PMID 32234424]; Resveratrol [PMID 23557933]; aflatoxin B1 [PMID 27153756, 30157460, 32234424]; arsenite(3-) [PMID 23974009]; benzo[a]pyrene [PMID 25435355, 27901495]; benzo[a]pyrene diol epoxide I [PMID 20382639]; bis(2-ethylhexyl) phthalate [PMID 31163220]; bisphenol A [PMID 31601247]; butanal [PMID 26079696]; chromium(6+) [PMID 30690063]; cisplatin [PMID 27392435]; dorsomorphin [PMID 27188386]; doxorubicin [PMID 29803840]; entinostat [PMID 27188386]; fulvestrant [PMID 31601247]; methyl methanesulfonate [PMID 23649840]; phenylmercury acetate [PMID 27188386]; potassium chromate [PMID 22079256, 22714537]; silicon dioxide [PMID 23806026]; sunitinib [PMID 31533062]; triadimefon [PMID 26705709]; trichostatin A [PMID 24935251].
ANO4 is affected by triclosan [PMID 30510588]; valproic acid [PMID 23179753, 26272509, 27188386, 28001369, 29154799].
ANO4 is in a complex with RORA.